(9Z)-tetradecenoyl-CoA + (R)-carnitine = O-(9Z)-tetradecenoyl-(R)-carnitine + CoA
Rhea reaction RHEA:44848

Left side:
- (9Z)-tetradecenoyl-CoA [(9Z)-myristoleoyl-CoA(4−)]: CHEBI:65060; formula C35H56N7O17P3S, charge -4; SMILES CCCC/C=C\CCCCCCCC(=O)SCCNC(=O)CCNC(=O)[C@H](O)C(C)(C)COP(=O)([O-])OP(=O)([O-])OC[C@H]1O[C@@H](n2cnc3c(N)ncnc32)[C@H](O)[C@@H]1OP(=O)([O-])[O-]
- (R)-carnitine: CHEBI:16347; formula C7H15NO3, charge 0; SMILES C[N+](C)(C)C[C@H](O)CC(=O)[O-]
Right side:
- O-(9Z)-tetradecenoyl-(R)-carnitine [O-[(9Z)-tetradecenoyl]-L-carnitine]: CHEBI:84647; formula C21H39NO4, charge 0; SMILES CCCC/C=C\CCCCCCCC(=O)O[C@H](CC(=O)[O-])C[N+](C)(C)C
- CoA [coenzyme A(4−)]: CHEBI:57287; formula C21H32N7O16P3S, charge -4; SMILES CC(C)(COP(=O)([O-])OP(=O)([O-])OC[C@H]1O[C@@H](n2cnc3c(N)ncnc32)[C@H](O)[C@@H]1OP(=O)([O-])[O-])[C@@H](O)C(=O)NCCC(=O)NCCS
Reaction SMILES (left to right): CCCC/C=C\CCCCCCCC(=O)SCCNC(=O)CCNC(=O)[C@H](O)C(C)(C)COP(=O)([O-])OP(=O)([O-])OC[C@H]1O[C@@H](N2C=NC3=C2N=CN=C3N)[C@H](O)[C@@H]1OP(=O)([O-])[O-].C[N+](C)(C)C[C@H](O)CC(=O)[O-]>>CCCC/C=C\CCCCCCCC(=O)O[C@H](CC(=O)[O-])C[N+](C)(C)C.CC(C)(COP(=O)([O-])OP(=O)([O-])OC[C@H]1O[C@@H](N2C=NC3=C2N=CN=C3N)[C@H](O)[C@@H]1OP(=O)([O-])[O-])[C@@H](O)C(=O)NCCC(=O)NCCS
Status: approved, chemically balanced.

Enzymes curated in Swiss-Prot (8 proteins, 8 organisms):
- Homo sapiens (Human): CPT2, Carnitine O-palmitoyltransferase 2, mitochondrial (P23786; experimental; PMID:20538056)
- Bos taurus (Bovine): CPT2, Carnitine O-palmitoyltransferase 2, mitochondrial (Q2KJB7; by similarity)
- Danio rerio (Zebrafish) (Brachydanio rerio): cpt2, Carnitine O-palmitoyltransferase 2, mitochondrial (Q5U3U3; by similarity)
- Macaca fascicularis (Crab-eating macaque) (Cynomolgus monkey): CPT2, Carnitine O-palmitoyltransferase 2, mitochondrial (Q60HG9; by similarity)
- Mus musculus (Mouse): Cpt2, Carnitine O-palmitoyltransferase 2, mitochondrial (P52825; by similarity)
- Rattus norvegicus (Rat): Cpt2, Carnitine O-palmitoyltransferase 2, mitochondrial (P18886; by similarity)
- Xenopus laevis (African clawed frog): cpt2, Carnitine O-palmitoyltransferase 2, mitochondrial (Q7ZXE1; by similarity)
- Xenopus tropicalis (Western clawed frog) (Silurana tropicalis): cpt2, Carnitine O-palmitoyltransferase 2, mitochondrial (Q6P4X5; by similarity)

Literature: PMID:20538056
